Pathway figure: Hypothetical schematic of the physiological and pathophysiological roles of Notch signalling in articular cartilage
Paper: Molecular mechanisms underlying osteoarthritis development: Notch and NF-κB. Taku Saito, et al. Arthritis Res Ther. 2017;19:94. PMC5433029, Fig. 1
Text mining of the figure suggests these Homo sapiens genes: RBPJ, HEY, NOTCH1, NOTCH2, JAG1, ADAM10, MMP13, ADAMTS5, IL33R

Caption: Hypothetical schematic of the physiological and pathophysiological roles of Notch signalling in articular cartilage. In mature chondrocytes, activation of the Notch–Rbpj–Hes1 pathway induces expression of catabolic and inflammation-related factors and enhances osteoarthritis (OA) development. Although Jag1 expression is abundant and increased with OA progression, the mechanisms underlying Notch activation in mature chondrocytes remain unclear. In contrast, Notch signalling may contribute to maintenance of chondrocyte progenitors and consequent homeostasis of articular cartilage. Adamts5 A disintegrin and metallopeptidase with thrombospondin type 1 motif 5, CaMKII calcium/calmodulin-dependent protein kinase II, Hes hairy and enhancer of split, Hey hairy/enhancer-of-split related with YRPW motif, ICD intracellular domain, IL interleukin, IL1RL1IL-1 receptor-like 1, Jag Jagged, Mmp matrix metalloproteinase, Rbpj recombination signal binding protein for Ig kappa J
